Phospholipid biosynthesis and remodeling pathways
Emerging complexities of phospholipid metabolism in adipose tissue. Minju Kim, et al. Mol Cells. 2026 Apr;49(4). PMC12997323, F1

Phospholipid biosynthesis and remodeling pathways. (A) Phospholipid biosynthesis pathway. In Kennedy pathway, choline is first phosphorylated by choline kinase (CK) to produce phosphocholine, which is converted to CDP-choline by CTP:phosphocholine cytidylyltransferase (CCT). Subsequently, CDP-choline reacts with diacylglycerol (DAG) to form phosphatidylcholine (PC) via CDP-choline:1,2-diacylglycerol cholinephosphotransferase (CPT). Phosphatidylethanolamine (PE) can be synthesized through the CDP-ethanolamine pathway, a parallel branch of the Kennedy pathway. In mitochondria-associated membrane (MAM), PE can be methylated by phosphatidylethanolamine N-methyltransferase (PEMT) to yield PC. In PS synthase pathway, phosphatidylserine (PS) is synthesized by PS synthase-1 and -2 (PSS-1/2), which catalyze the exchange of head groups between PC or PE and serine. (B) Phospholipid remodeling pathway (Lands' cycle). The phospholipid remodeling pathway describes the continuous deacylation-reacylation process that remodels the acyl chains of phospholipids. Phospholipase A2s (PLA2s), which exist in indicated isoforms, hydrolyze the ester bond at the sn-2 position of phospholipids, generating lysophospholipids (LysoPLs) and releasing free fatty acids. The released fatty acids are predominantly polyunsaturated fatty acids (PUFAs). Lysophospholipids are subsequently reacylated by lysophospholipid acyltransferases (LPLATs), such as LPCAT3, which is the predominant isoform in adipose tissue

Candidate Homo sapiens genes, from OCR of the figure and alias matching: ECT, PEMT, PC, LPCAT3
